Type: synthetic organic

Targets:
Plasmodium falciparum bifunctional farnesyl/geranylgeranyl diphosphate synthase (inhibitor, inhibition; pIC50 5.7; plasmodium falciparum; PfGGPPS enzymatic activity; PMID 33766764)
Plasmodium falciparum bifunctional farnesyl/geranylgeranyl diphosphate synthase (pIC50 7.1; plasmodium falciparum; PMID 33766764)

Ligand: AIM-1290